Pathway: xylan degradation
Organism: Trichoderma reesei (Filamentous fungus) (Hypocrea jecorina)

Class: Glycan degradation

Member: Acetylxylan esterase, gene axe1, UniProt Q99034, EC 3.1.1.72
  Deacetylation of xylans and xylo-oligosaccharides.
  Regulation: Inhibited by phenylmethylsulfonyl flouride.
  Location: Secreted
